medium-chain acyl-CoA dehydrogenase (EC 1.3.8.7): catalytic mechanism

Medium-chain specific acyl-CoA dehydrogenases (MCADs) are mitochondrial beta-oxidation enzymes, which catalyze the alpha,beta dehydrogenation of the corresponding medium chain acyl-CoA by FAD, which becomes reduced. The reduced form of MCAD is reoxidized in the oxidative half-reaction by electron-transferring flavoprotein (ETF), from which the electrons are transferred to the mitochondrial respiratory chain coupled with ATP synthesis. The enzyme from pig liver can accept substrates with acyl chain lengths of 4 to 16 carbon atoms, but is most active with C8 to C12 compounds [PMID:13295224]. The human enzyme also accepts substrates with chain lengths of between 4 and 16 [PMID:25416781]. The enzyme from rat does not accept C16 at all and is most active with C6-C8 compounds [PMID:3968063].
Reference protein: Medium-chain specific acyl-CoA dehydrogenase, mitochondrial, ACADM (P41367) of Sus scrofa (Pig)
Reaction: medium-chain 3-substituted propanoyl-CoA(4-) (CHEBI:83723) + hydron (CHEBI:15378) + FAD(3-) (CHEBI:57692) => medium-chain 2,3-trans-enoyl CoA(4-) (CHEBI:83726) + FADH2(2-) (CHEBI:58307)

Catalytic residues:
- Glu401 (Glu376 in PDB 3mdd chain A, CATH 1.20.140.10): proton shuttle (general acid/base)

Mechanism proposal 1 (rating 3 of 3): Glu376 abstracts a proton from the substrate, which in turn eliminates a hydride to the FAD cofactor. The FAD cofactor is regenerated by the electron-transfer flavoprotein.
Step 1. 
References: Crystal structures of medium-chain acyl-CoA dehydrogenase from pig liver mitochondria with and without substrate. (PMID:8356049); Crystal structures of the wild type and the Glu376Gly/Thr255Glu mutant of human medium-chain acyl-CoA dehydrogenase: influence of the location of the catalytic base on substrate specificity. (PMID:8823176); Structure and mechanism of action of the acyl-CoA dehydrogenases. (PMID:7601336); Human METTL20 is a mitochondrial lysine methyltransferase that targets the β subunit of electron transfer flavoprotein (ETFβ) and modulates its activity. (PMID:25416781); Solvent isotope effects in reactions of human medium-chain acyl-CoA dehydrogenase active site mutants. (PMID:17286388); Potential of mean force calculation for the proton and hydride transfer reactions catalyzed by medium-chain acyl-CoA dehydrogenase: effect of mutations on enzyme catalysis. (PMID:16342946); doi:10.1021/bi011676p; FT-IR spectroscopic studies on the molecular mechanism for substrate specificity/activation of medium-chain acyl-CoA dehydrogenase. (PMID:19470521); Extensive domain motion and electron transfer in the human electron transferring flavoprotein.medium chain Acyl-CoA dehydrogenase complex. (PMID:15159392); Stabilization of non-productive conformations underpins rapid electron transfer to electron-transferring flavoprotein. (PMID:15975918); Probing hydrogen-bonding interactions in the active site of medium-chain acyl-CoA dehydrogenase using Raman spectroscopy. (PMID:14529297); Protonic equilibria in the reductive half-reaction of the medium-chain acyl-CoA dehydrogenase. (PMID:9622495)
